MNXR123090: reaction in the MetaNetX namespace

Reaction: a 1,2-diacyl-sn-glycerol + an alpha,beta-digalactosyldiacylglycerol = 2 a 1,2-diacyl-3-O-(beta-D-galactopyranosyl)-sn-glycerol
Mass and charge balanced.
EC numbers: 2.4.1

The same reaction in each source database:
- MetaCyc RXN-9977: 2 a 1,2-diacyl-3-O-(beta-D-galactopyranosyl)-sn-glycerol = an alpha,beta-digalactosyldiacylglycerol + a 1,2-diacyl-sn-glycerol
